Pyrazines
Cavia porcellus, Comparative Toxicogenomics Database, MeSH D011719

Interactions in context:
- Pyrazines analog binds to and results in decreased activity of HTR4 protein (PMID 19261477)
